RHEA:15041: difructose-anhydride-I synthase

Enzyme classification: EC 4.2.1.179, difructose-anhydride-I synthase
Equation: bis-D-fructose 2',1:2,1'-dianhydride + H2O = inulobiose
Left side:
- bis-D-fructose 2',1:2,1'-dianhydride: CHEBI:17618; formula C12H20O10, charge 0; SMILES OC[C@H]1O[C@@]2(CO[C@]3(CO2)O[C@H](CO)[C@@H](O)[C@@H]3O)[C@@H](O)[C@@H]1O
- H2O [water]: CHEBI:15377; formula H2O, charge 0; SMILES O
Right side:
- inulobiose: CHEBI:16751; formula C12H22O11, charge 0; SMILES OC[C@H]1OC(O)(CO[C@]2(CO)O[C@H](CO)[C@@H](O)[C@@H]2O)[C@@H](O)[C@@H]1O
Reaction SMILES (left to right): OC[C@H]1O[C@@]2(CO[C@]3(CO2)O[C@H](CO)[C@@H](O)[C@@H]3O)[C@@H](O)[C@@H]1O.[H]O[H]>>OC[C@H]1OC(O)(CO[C@]2(CO)O[C@H](CO)[C@@H](O)[C@@H]2O)[C@@H](O)[C@@H]1O
Status: approved, chemically balanced.
Gene Ontology function: GO:0047853 difructose-anhydride synthase activity
Cross-references: MetaCyc DIFRUCTOSE-ANHYDRIDE-SYNTHASE-RXN; KEGG R03685

Literature: PMID:6757245
